Phox2b (MGI:MGI:1100882)
GO-CAM causal activity model. Organism: Mus musculus.

Annotated activities:
- Phox2b has DNA-binding transcription activator activity, RNA polymerase II-specific [PMID 32094113]
- Phox2b acts causally upstream of or within skeletal muscle cell differentiation [PMID 22147266]
- Phox2b acts causally upstream of or within positive regulation of neuron differentiation [PMID 17922007]
- Phox2b acts causally upstream of or within cellular response to BMP stimulus [PMID 19793887]
- Phox2b acts causally upstream of or within efferent axon development in a lateral line nerve [PMID 12885554]
- Phox2b acts causally upstream of or within negative regulation of cell population proliferation [PMID 18506029]
- Phox2b acts causally upstream of or within cell development (occurs in adrenal cortex; occurs in chromaffin cell) [PMID 15733675]
- Phox2b acts causally upstream of or within glial cell differentiation (occurs in pancreas; results in acquisition of features of glial cell) [PMID 18506029]
- Phox2b acts causally upstream of or within noradrenergic neuron differentiation [PMID 21068058]
- Phox2b acts causally upstream of or within cell differentiation in hindbrain (occurs in future hindbrain; results in acquisition of features of serotonergic neuron) [PMID 17922007]
- Phox2b acts causally upstream of or within neuron differentiation (occurs in pancreas; results in acquisition of features of neural crest derived neuron) [PMID 18506029]
- Phox2b acts causally upstream of or within inner ear development [PMID 12885554]
- Phox2b acts causally upstream of or within regulation of transcription by RNA polymerase II [PMID 32094113]
- Phox2b acts causally upstream of or within negative regulation of neuron differentiation (occurs in future hindbrain) [PMID 17922007]
- Phox2b acts causally upstream of or within cell differentiation in hindbrain (occurs in future hindbrain; results in acquisition of features of motor neuron) [PMID 17922007]
- Phox2b acts causally upstream of or within neuron migration (occurs in vagal nerve trunk; results in movement of motor neuron) [PMID 16319924]
- Phox2b acts causally upstream of or within hindbrain tangential cell migration [PMID 21068058]
- Phox2b has protein binding; input Zc4h2 [PMID 32094113]
- Phox2b has sequence-specific double-stranded DNA binding [PMID 32094113]
Other statements:
- Phox2b (located in nucleus (part of midgut)) [PMID 10536054]
- Phox2b (located in nucleus (part of midgut; part of migratory neural crest cell)) [PMID 16854219]
- Phox2b (located in nucleus) [PMID 9758704]